Regulon: iolR regulon
Species: Bacillus subtilis 168
Database: SubtiWiki
Description: transcriptional repressor
Regulator gene: transcriptional regulator of the iol operon (DeoR family)
Function: regulation of myo-inositol catabolism
Locus: BSU_39770

Repressed targets (13):
- iolT (BSU_06230), major transporter for inositol
Operon iolA-iolB-iolC-iolD-iolE-iolF-iolG-iolH-iolI-iolJ
  - iolA (BSU_39760), methylmalonate-semialdehyde dehydrogenase (acylating)
  - iolB (BSU_39750), formation of 2-deoxy-5-keto-gluconic acid (4th reaction)
  - iolC (BSU_39740), formation of 2-deoxy-5-keto-gluconic acid-6-phosphate (5th reaction)
  - iolD (BSU_39730), 3D-(3,5/4)-trihydroxycyclohexane-1,2-dione hydrolase
  - iolE (BSU_39720), 2-keto-myo-inositol dehydratase, dehydration of 2-keto-myo-inositol (2nd reaction)
  - iolF (BSU_39710), D-chiro-inositol transport protein
  - iolG (BSU_39700), inositol 2-dehydrogenase
  - iolH (BSU_39690), unknown
  - iolI (BSU_39680), inosose isomerase, converts 2KMI to 1-keto-D-chiro-inositol
  - iolJ (BSU_39670), 2-deoxy-5-keto-gluconic acid-6-phosphate aldolase, formation of dihydroxyacetone phosphate and malonic semialdehyde (6th reaction)
Operon iolR-iolS
  - iolR (BSU_39770), transcriptional repressor
  - iolS (BSU_39780), unknown
